Varenicline
Rattus norvegicus, Comparative Toxicogenomics Database, MeSH D000068580

Interactions in context:
- Varenicline binds to and results in increased activity of [CHRNA3 protein binds to CHRNB2 protein] (PMID 16766716)
- Varenicline binds to and results in increased activity of [CHRNA3 protein binds to CHRNB4 protein] (PMID 16766716)
- Varenicline binds to and results in increased activity of [CHRNA4 protein binds to CHRNB2 protein] (PMID 16766716)
- Varenicline binds to and results in increased activity of CHRNA6 protein (PMID 16766716)
- Varenicline binds to and results in increased activity of [CHRNA7 protein binds to CHRNA7 protein] (PMID 16766716)
